FAD biosynthesis in Pyrococcus horikoshii (strain ATCC 700860 / DSM 12428 / JCM 9974 / NBRC 100139 / OT-3)

Class: Cofactor biosynthesis

Sub-pathway: FAD from FMN
Step 1 of 1: FAD synthase, gene ribL (PH0735), UniProt O58466, EC 2.7.7.2
  FMN + ATP + H(+) = FAD + diphosphate [RHEA:17237]
  Cofactors: a divalent metal cation
  Function: Catalyzes the transfer of the AMP portion of ATP to flavin mononucleotide (FMN) to produce flavin adenine dinucleotide (FAD) coenzyme.
  Evidence for the pathway: by sequence model
